Organism: Escherichia coli O6:H1 (strain CFT073 / ATCC 700928 / UPEC)

Sub-pathway: precorrin-2 from uroporphyrinogen III
Step 1 of 1: Siroheme synthase, gene cysG (c4144), UniProt Q8FCW8, EC 2.1.1.107, 1.3.1.76, 4.99.1.4
  uroporphyrinogen III + 2 S-adenosyl-L-methionine = precorrin-2 + 2 S-adenosyl-L-homocysteine + H(+) [RHEA:32459]
  precorrin-2 + NAD(+) = sirohydrochlorin + NADH + 2 H(+) [RHEA:15613]
  siroheme + 2 H(+) = sirohydrochlorin + Fe(2+) [RHEA:24360]
  Evidence for the pathway: by sequence model

Sub-pathway: sirohydrochlorin from precorrin-2
Step 1 of 1: Siroheme synthase, gene cysG (c4144), UniProt Q8FCW8, EC 2.1.1.107, 1.3.1.76, 4.99.1.4
  uroporphyrinogen III + 2 S-adenosyl-L-methionine = precorrin-2 + 2 S-adenosyl-L-homocysteine + H(+) [RHEA:32459]
  precorrin-2 + NAD(+) = sirohydrochlorin + NADH + 2 H(+) [RHEA:15613]
  siroheme + 2 H(+) = sirohydrochlorin + Fe(2+) [RHEA:24360]
  Evidence for the pathway: by sequence model

Sub-pathway: siroheme from sirohydrochlorin
Step 1 of 1: Siroheme synthase, gene cysG (c4144), UniProt Q8FCW8, EC 2.1.1.107, 1.3.1.76, 4.99.1.4
  uroporphyrinogen III + 2 S-adenosyl-L-methionine = precorrin-2 + 2 S-adenosyl-L-homocysteine + H(+) [RHEA:32459]
  precorrin-2 + NAD(+) = sirohydrochlorin + NADH + 2 H(+) [RHEA:15613]
  siroheme + 2 H(+) = sirohydrochlorin + Fe(2+) [RHEA:24360]
  Function: Multifunctional enzyme that catalyzes the SAM-dependent methylations of uroporphyrinogen III at position C-2 and C-7 to form precorrin-2 via precorrin-1. Then it catalyzes the NAD-dependent ring dehydrogenation of precorrin-2 to yield sirohydrochlorin. Finally, it catalyzes the ferrochelation of sirohydrochlorin to yield siroheme.
  Evidence for the pathway: by sequence model

Pathway: siroheme biosynthesis (porphyrin-containing compound metabolism) in Escherichia coli O6:H1 (strain CFT073 / ATCC 700928 / UPEC).
